cobalt-precorrin-6B (C15)-methyltransferase
KEGG ortholog K02191
Symbol: cbiT
EC: 2.1.1.196

## Reactions catalysed
- Cobalt-dihydro-precorrin 6 + 2 S-Adenosyl-L-methionine <=> Cobalt-precorrin 8 + 2 S-Adenosyl-L-homocysteine + CO2 (R05813)
- Cobalt-dihydro-precorrin 6 + S-Adenosyl-L-methionine <=> Cobalt-precorrin 7 + S-Adenosyl-L-homocysteine + CO2 (R07774)

## Pathways
- Porphyrin metabolism (map00860)
- Metabolic pathways (map01100)
- Biosynthesis of cofactors (map01240)

## Modules
- Cobalamin biosynthesis, anaerobic, uroporphyrinogen III => sirohydrochlorin => cobyrinate a,c-diamide (M00924)

## Functional classification
- Enzymes > 2. Transferases > 2.1  Transferring one-carbon groups > 2.1.1  Methyltransferases > 2.1.1.196  cobalt-precorrin-6B (C15)-methyltransferase [decarboxylating]

## Genes in model organisms
- Synechocystis sp. PCC 6803: cbiT

## Cross-references
- COG: COG2242
- GO: 0043776

## References
- Keller JP et al. The crystal structure of MT0146/CbiT suggests that the putative precorrin-8w decarboxylase is a methyltransferase. Structure 10:1475-87 (2002) doi:10.1016/S0969-2126(02)00876-6
